Pathway figure: Attenuation of myocardial infarction by ECSW-primed ECFCs via the PI3K/Akt pathway This diagram illustrates the proposed mechanism by which ECSW preconditioning enhances the therapeutic efficacy of ECFCs against MI
Paper: Extracorporeal cardiac shock wave stimulation enhances the therapeutic efficacy of intravenously delivered endothelial colony-forming cells via PI3K/AKT signaling in a rat myocardial infarction model. Mingqiang Wang, et al. Stem Cell Res Ther. 2026;17(NA). PMC12952025, F10

Caption: Attenuation of myocardial infarction by ECSW-primed ECFCs via the PI3K/Akt pathway This diagram illustrates the proposed mechanism by which ECSW preconditioning enhances the therapeutic efficacy of ECFCs against MI.It highlights the central role of the PI3K/Akt pathway, which was functionally validated in this study as the key mediator of the enhanced cellular functions
